Prss28 (MGI:MGI:2149951)
Organism: Mus musculus
Type: Gene Ontology causal activity model

Annotated activities:
- Prss28 acts causally upstream of or within embryo implantation [PMID 11425330]
- Prss28 acts causally upstream of or within proteolysis [PMID 17156484]
- Prss28 acts causally upstream of or within blastocyst hatching [PMID 17156484]
- Prss28 has protein binding; input Prss29 [PMID 17156484]
- Prss28 has serine-type peptidase activity [PMID 11425330]
Other statements:
- Prss28 (located in extracellular region) [PMID 11425330]
- Prss28 (located in extracellular region) [PMID 17156484]